MNXR205296: reaction in the MetaNetX namespace

Reaction: 4Alpha-Formyl-5Alpha-Cholesta-8-En-3Beta-Ol (MNXM1560527) + NADP(+) (MNXM5) + 2 H2O (WATER) = 4Alpha-Hydroxymethyl-5Alpha-Cholesta-8-En-3Beta-Ol (MNXM1560528) + H(+) (MNXM1) + O2 (MNXM735438) + NADPH (MNXM738702)
Mass and charge balanced.
Compounds:
- 4Alpha-Formyl-5Alpha-Cholesta-8-En-3Beta-Ol (MNXM1560527; vmhM:M00960), C28H46O2, charge 0, SMILES CC(C)CCCC(C)C1CCC2C3=C(CCC21C)C1(C)CCC(O)C(C=O)C1CC3
- NADP(+) (MNXM5; chebi:58349), C21H25N7O17P3, charge -3, SMILES NC(=O)C1=CC=C[N+]([C@@H]2O[C@H](COP(=O)([O-])OP(=O)([O-])OC[C@H]3O[C@@H](N4C=NC5=C4N=CN=C5N)[C@H](OP(=O)([O-])[O-])[C@@H]3O)[C@@H](O)[C@H]2O)=C1
- H2O (WATER; mnx:WATER), H2O, charge 0, SMILES [H]O[H]
- 4Alpha-Hydroxymethyl-5Alpha-Cholesta-8-En-3Beta-Ol (MNXM1560528; vmhM:M00964), C28H48O2, charge 0, SMILES CC(C)CCCC(C)C1CCC2C3=C(CCC21C)C1(C)CCC(O)C(CO)C1CC3
- H(+) (MNXM1; mnx:PROTON), H, charge 1, SMILES [H+]
- O2 (MNXM735438; chebi:15379), O2, charge 0, SMILES O=O
- NADPH (MNXM738702; chebi:57783), C21H26N7O17P3, charge -4, SMILES NC(=O)C1=CN([C@@H]2O[C@H](COP(=O)([O-])OP(=O)([O-])OC[C@H]3O[C@@H](N4C=NC5=C4N=CN=C5N)[C@H](OP(=O)([O-])[O-])[C@@H]3O)[C@@H](O)[C@H]2O)C=CC1

The same reaction in each source database:
- VMH HMR_1549: O2 + h + Nicotinamide adenine dinucleotide phosphate - reduced + 4Alpha-Hydroxymethyl-5Alpha-Cholesta-8-En-3Beta-Ol => 2 Water + Nicotinamide adenine dinucleotide phosphate + 4Alpha-Formyl-5Alpha-Cholesta-8-En-3Beta-Ol
